Organism: Homo sapiens

Regulation collected from pathway and interaction resources:
- NTN4 (Netrin-4) acts on [this gene product] [EMBRACE, Ramilowski2015; PMID 17174565]
- Signalling regulators without a cited paper, each acts on [this gene product]: NTN1 [EMBRACE, Ramilowski2015]

Intercellular roles and location: intracellular, receptor
SIGNOR pathways: Axon guidance

Target: UNC5A
Identifier: H0Y8R2